Automatic matches of the figure's words to Homo sapiens gene names (unchecked): RHOA, PDK1, APP, CDK5

Caption: GPCR-mediated signaling pathways. (A) Biased signaling of GPCRs. Biased agonists selectively activate either the G protein-dependent (ligand shown as circle) or the β-arrestin-dependent signaling pathway (ligand shown as triangle). G protein-mediated signaling regulates cellular responses primarily through cAMP second messenger activation, whereas β-arrestin-mediated signaling activates the ERK pathway, leading to distinct physiological outcomes. (B) Cellular signaling pathways activated by G proteins. Different Gα classes activate distinct GPCR downstream signaling pathways. Gαs activates AC, which increases the production of cAMP. cAMP activates PKA, which phosphorylates the CREB transcription factor. Gαs also modulates the Raf/MEK/ERK signaling pathway (MAPK pathway) that can indirectly influence Aβ accumulation via BACE1. In contrast, Gαi/o inhibits AC and suppresses cAMP-dependent downstream signaling. Gαq/11 activates PLC and stimulates calcium efflux from the endoplasmic reticulum through IP3. Calcium signaling is essential for neurotransmitter release. Gαq/11 also activates PI3K, leading to the production of PIP3 and subsequent Akt (protein kinase B) activation. Akt phosphorylates GSK3β, and a dysregulation of this pathway contributes to tau hyperphosphorylation and Aβ plaque accumulation. Akt also promotes NF-κB activity by facilitating phosphorylation of its inhibitor, IκBα, allowing NF-κB to trigger inflammatory responses that are common and crucial in neurodegenerative diseases. Crosstalk between pathways occurs, for example, through calcium- and GSK3β-dependent modulation of CREB activity. Gα12/13 activates the Rho signaling pathway, leading to RhoA activation, which controls synapse growth, development, and regeneration, linking this pathway to neurological functions and diseases. (C) β-arrestin-mediated cellular signaling. β-arrestin binds to the GPCR kinase-phosphorylated intracellular loop 3 and C-terminus of GPCRs (indicated by red dots), leading to β-arrestin-biased signaling, with GPCR internalization and desensitization. β-arrestin promotes anti-apoptotic signals and cell proliferation, modulating the ERK/MAPK signaling. AC, adenylyl cyclase; cAMP, cyclic AMP; PKA, protein kinase A; CREB, cAMP-response element-binding protein; Aβ, amyloid-β; BACE1, beta-site amyloid-β A4 precursor protein-cleaving enzyme 1; PLC, phospholipase C; IP3, inositol 1,4,5-trisphosphate; PI3K, phosphoinositide 3-kinase; PIP3, phosphatidylinositol trisphosphate; GSK3β, glycogen synthase kinase 3β
Paper: Decoding GPCR signaling in living cells to advance early therapeutic discovery for neurological disorders. Giulia Palladino, et al. Front Mol Neurosci. 2026 Jun 01;19(NA). PMC13265478, F1
Pathway figure: GPCR-mediated signaling pathways
